Organisms with evidence: Escherichia coli K-12 substr. MG1655, Homo sapiens, Pisum sativum
Source: MetaCyc

Reactions in order:
1. a [pyruvate dehydrogenase E2 protein] N6-dihydrolipoyl-L-lysine + NAD+ => a [pyruvate dehydrogenase E2 protein] N6-lipoyl-L-lysine + NADH + H+ (EC 1.8.1.4)
   enzyme: lipoate acetyltransferase N6-(dihydrolipoyl)lysine:NAD+ oxidoreductase [Bacillus subtilis], encoded by pdhD (BSU14610); cofactors: FAD
   enzyme: dihydrolipoyl dehydrogenase [Ascaris suum], encoded by DLD (Q9XLX6); cofactors: FAD; inhibited by NADH (competitive)
   enzyme: dihydrolipoamide dehydrogenase [Synechococcus elongatus], encoded by pdhD (Q31NZ1)
   enzyme: lipoate acetyltransferase N6-(dihydrolipoyl)lysine:NAD+ oxidoreductase [Escherichia coli], encoded by lpd (b0116); cofactors: FAD; located in inner membrane (sensu Gram-negative Bacteria), cytosol
   enzyme: dihydrolipoyl dehydrogenase [Homo sapiens], encoded by DLD (P09622); located in mitochondrial lumen
   enzyme: dihydrolipoamide dehydrogenase [Mycoplasma pneumoniae], encoded by pdhD (MPN_390); located in cytosol
   enzyme: dihydrolipoamide dehydrogenase, gene not recorded
   enzyme: dihydrolipoyl dehydrogenase [Synechococcus elongatus], encoded by Synpcc7942_1198
   follows step 3
2. pyruvate + a [pyruvate dehydrogenase E2 protein] N6-lipoyl-L-lysine + H+ => a [pyruvate dehydrogenase E2 protein] N6-S-acetyldihydrolipoyl-L-lysine + CO2 (EC 1.2.4.1)
   enzyme: pyruvate:[dihydrolipoyllysine-residue acetyltransferase]-lipoyllysine 2-oxidoreductase [Escherichia coli], encoded by aceE (b0114); located in cytosol
   enzyme: pyruvate dehydrogenase [Homo sapiens], encoded by PDHB (P11177) + PDHA1 (P08559); located in mitochondrion
   enzyme: pyruvate dehydrogenase (lipoamide) [Synechococcus elongatus], encoded by pdhA (Q31LU5) + pdhB (Q31RZ4)
   enzyme: pyruvate dehydrogenase [Mycoplasma pneumoniae], encoded by pdhA (MPN_393) + pdhB (MPN_392)
   enzyme: pyruvate dehydrogenase [Ascaris suum], encoded by PDHB (P26269) + PDHA1 (P26267); cofactors: thiamine diphosphate
3. coenzyme A + a [pyruvate dehydrogenase E2 protein] N6-S-acetyldihydrolipoyl-L-lysine => acetyl-CoA + a [pyruvate dehydrogenase E2 protein] N6-dihydrolipoyl-L-lysine (EC 2.3.1.12)
   enzyme: dihydrolipoamide acetyltransferase [Mycoplasma pneumoniae], encoded by pdhC (MPN_391)
   enzyme: dihydrolipoamide acetyltransferase [Synechococcus elongatus], encoded by pdhC (Q31PC1)
   enzyme: dihydrolipoyllysine-residue acetyltransferase [Homo sapiens], encoded by DLAT (P10515); cofactors: (R)-lipoate; located in mitochondrion
   enzyme: lipoate acetyltransferase [Escherichia coli], encoded by aceF (b0115)
   enzyme: dihydrolipoyllysine-residue acetyltransferase [Ascaris suum], encoded by DLAT (F1KT84)
   enzyme: dihydrolipoyllysine-residue acetyltransferase [Escherichia coli], encoded by aceF

Genes (12): pdhD, DLD, lpd, Synpcc7942_1198, aceE, PDHB, PDHA1, pdhA, pdhB, pdhC, DLAT, aceF

Pathway name: pyruvate decarboxylation to acetyl CoA I

Identifier: PYRUVDEHYD-PWY
Synonyms: pyruvate dehydrogenase complex; acetyl-CoA biosynthesis I (pyruvate dehydrogenase complex); pyruvic acid decarboxylation to acetyl CoA; pyruvate dehydrogenase system
Pathway class: Acetyl-CoA Biosynthesis; Carboxylic Acid Degradation
Part of: superpathway of cytosolic glycolysis (plants), pyruvate dehydrogenase and TCA cycle
Linked pathways: pyruvate -> Glycolysis; acetyl-CoA -> TCA cycle
Expected taxonomic range: Archaea; Eukaryota; Bacteria
Key reactions: pyruvate dehydrogenase
References: PMID 9655933, 12795594, 8948633, 3141576, 12411477, 9439886, 12631264, 11752427

Summary:
General Background

2-oxo acid dehydrogenase complexes convert 2-oxo acids to the corresponding acyl-CoA derivatives and produce NADH and CO2 in an irreversible reaction. Five members of this family are known at present, including the pyruvate dehydrogenase complex (PDHC - this pathway), the 2-oxoglutarate dehydrogenase complex (OGDHC), the branched-chain α-keto acid dehydrogenase complex (BCDHC), the glycine cleavage complex (GDHC), and the acetoin dehydrogenase complex (ADHC). They all function at strategic points in (usually aerobic) catabolic pathways and are subject to stringent control [PMID 9655933].

With the exception of GDHC, the 2-oxo acid dehydrogenase complexes share a common structure. They consist of three main components, namely a 2-oxo acid dehydrogenase (E1), a dihydrolipoamide acyltransferase (E2), and dihydrolipoamide dehydrogenase (E3). In Gram-positive bacteria and mitochondria, the E1 component is a heterodimer composed of two subunits, while in Gram-negative bacteria it is made of a single type of subunit.

In all cases described so far, many copies of each subunit assemble to form the full complex. For example, the Escherichia coli K-12 pyruvate dehydrogenase comprises 24, 24, and 12 units of the E1, E2, and E3 components, respectively. The core of the complex is made of either 24 (Gram-negative bacteria) or 60 (mitochondria) E2 units, which contain the lipoyl active site in the form of lipoyllysine, as well as binding sites for the other two subunits. E1, which contains a thiamin diphosphate cofactor, catalyzes the binding of the 2-oxo acid to the lipoyl group of E2, which then transfers an acyl group (the nature of the acyl group depends on the particular enzyme) to coenzyme A, forming an acyl-CoA. During this transfer, the lipoyl group is reduced to dihydrolipoyl. E3 then transfers the protons to NAD, forming NADH and restoring the dihydrolipoyllysine group back to lipoyllysine.

Cryoelectron microscopy of PDHC from Geobacillus stearothermophilus [PMID 12411477] and ox kidney [PMID 11752427] has revealed that the E2 inner core is surrounded by an outer shell of E1 and E3 components, with the lipoyl domains confined to the annular space between them where they must make successive journeys between the three types of active sites (E1-E3), which are physically far apart [PMID 12795594].

About This Pathway

In the pathway illustrated here, pyruvate is converted to acetyl-CoA and CO2, a key reaction of central metabolism, which links the substrate-level phosphorylation pathway glycolysis (which ends with the generation of pyruvate) to the TCA cycle I (prokaryotic), which accepts the input of acetyl-CoA.

The pyruvate dehydrogenase, which in Escherichia coli consists of 24 E1 subunits, 24 E2 subunits, and 12 E3 subunits, catalyzes three reactions that constitute a cycle. The three reactions can be summarized by the reaction

pyruvate + coenzyme A + NAD+ ↔ acetyl-CoA + CO2 + NADH.

During aerobic growth of Escherichia coli the cycle is an essential source of acetyl-CoA to feed the TCA cycle I (prokaryotic) and thereby to satisfy the cellular requirements for the precursor metabolites it forms. Mutant strains defective in the complex require an exogenous source of acetate during aerobic growth, but not under anaerobic conditions,since during anaerobic growth pyruvate formate lyase generates acetyl-CoA from pyruvate. Mutant strains lacking pyruvate formate lyase have the reverse phenotype [ECOSAL].

In some strains of Mycoplasma pneumoniae the multienzyme complex reaction is part of an alternate path from phosphoenolpyruvate to oxaloacetate [PMID 8948633, 9439886, 3141576].

Plants have two forms of pyruvate dehydrogenase complex, one in the plastid and the other in the mitochondrion. The two complexes have distinct physiological roles. The plastid pyruvate dehydrogenase complex provides the main acetyl-CoA source for de novo fatty acid biosynthesis (fatty acid biosynthesis initiation I). The mitochondrial complex provides acetyl-CoA for the TCA cycle I (prokaryotic) cycle and NADH for oxidative phosphorylation. Both complexes are feedback inhibited by acetyl-CoA and NADH. However the two complexes differ in other aspects of enzyme characteristics. The mitochondrial complex but not the plastid one is regulated by phosphorylation. The plastid complex requires higher Mg2+ concentration and more alkaline pH for maximal enzyme activity [PMID 12631264].
